Organism: Staphylococcus haemolyticus JCSC1435
Specific function: Proton-coupled antiporter flippase that catalyzes the translocation, from the inner to the outer leaflet of the cell membrane, of the lipid-linked disaccharide (anchor-LLD) that anchors lipoteichoic acids (LTA) to the cell membrane.
Domains: MFS_1 (PF07690)

## Pathways
lipoteichoic acid biosynthesis

## Associated metabolites
Lipoteichoic acid

## Gene Ontology
Biological process: pathogenesis; lipid transport; lipoteichoic acid biosynthetic process
Cellular component: integral to membrane; plasma membrane
Molecular function: antiporter activity

## References
PMID 16237012

Protein: Proton-coupled antiporter flippase LtaA (gene LTAA, UniProt Q4L523, HMDBP13877); also called Lipoteichoic acid protein A